diphthamide biosynthesis
GO-CAM causal activity model. Organism: Saccharomyces cerevisiae S288C.
Gene products: CPX-2581, DPH5, RRT2

Activities in causal order:
1. 2-(3-amino-3-carboxypropyl)histidine synthase activity, enabled by CPX-2581 [automatically integrated combinatorial: GO_REF:0000123]
   chemical entity + S-adenosyl-L-methionine zwitterion => hydron + 5'-S-methyl-5'-thioadenosine + 2-(3-amino-3-carboxypropyl)-L-histidine dizwitterion [GO_REF:0000123]
   occurs in: cytosol [GO_REF:0000123]
   part of: protein histidyl modification to diphthamide [GO_REF:0000123]
   provides input for step 2 (DPH5 diphthine synthase activity) [automatically integrated combinatorial: GO_REF:0000123]

2. diphthine synthase activity, enabled by DPH5 [automatically integrated combinatorial: GO_REF:0000123]
   2-(3-amino-3-carboxypropyl)-L-histidine dizwitterion + S-adenosyl-L-methionine zwitterion => hydron + 2-[3-carboxylato-3-(methylammonio)propyl]-L-histidine dizwitterion + S-adenosyl-L-homocysteine zwitterion [GO_REF:0000123]
   occurs in: cytosol [GO_REF:0000123]
   part of: protein histidyl modification to diphthamide [GO_REF:0000123]
   provides input for step 3 (DPH5 diphthine synthase activity) [automatically integrated combinatorial: GO_REF:0000123]

3. diphthine synthase activity, enabled by DPH5 [automatically integrated combinatorial: GO_REF:0000123]
   2-[3-carboxylato-3-(methylammonio)propyl]-L-histidine dizwitterion + S-adenosyl-L-methionine zwitterion => hydron + S-adenosyl-L-homocysteine zwitterion + Peptide 2-[3-carboxy-3-(dimethylammonio)propyl]-L-histidine [GO_REF:0000123]
   occurs in: cytosol [GO_REF:0000123]
   part of: protein histidyl modification to diphthamide [GO_REF:0000123]
   provides input for step 4 (DPH5 diphthine synthase activity) [automatically integrated combinatorial: GO_REF:0000123]

4. diphthine synthase activity, enabled by DPH5 [automatically integrated combinatorial: GO_REF:0000123]
   S-adenosyl-L-methionine zwitterion + Peptide 2-[3-carboxy-3-(dimethylammonio)propyl]-L-histidine => hydron + diphthine + S-adenosyl-L-homocysteine zwitterion [GO_REF:0000123]
   occurs in: cytosol [GO_REF:0000123]
   part of: protein histidyl modification to diphthamide [GO_REF:0000123]
   provides input for step 5 (RRT2 diphthine-ammonia ligase activity) [automatically integrated combinatorial: GO_REF:0000123]

5. diphthine-ammonia ligase activity, enabled by RRT2 [automatically integrated combinatorial: GO_REF:0000123]
   diphthine + ammonium + ATP(4-) => hydron + diphthamide residue + diphosphoric acid + adenosine 5'-monophosphate(2-) [GO_REF:0000123]
   occurs in: cytosol [GO_REF:0000123]
   part of: protein histidyl modification to diphthamide [GO_REF:0000123]